Possible Homo sapiens genes, matched automatically to the figure's text: CDC25A, CDK1, CDK7, CCNH, CDK4, CDK2, CDK6, PDK1, GHR, BAD, MTOR

Caption: PBT-1 induced genes in different pathways according to the KEGG and BIOCARTA pathway databases. PBT-1–induced genes are colored red, and the red numbers close to the genes indicate the fold increase. PBT-1–suppressed genes are colored green. (A) Cell cycle pathway. (B) Apoptosis pathway. The hypothetical PBT-1–regulated signaling pathways were modified from the KEGG and BIOCARTA databases.
Paper: Phenanthrene-based tylophorine-1 (PBT-1) inhibits lung cancer cell growth through the Akt and NF-κB pathways. Jau-Chen Lin, et al. J Med Chem. ;52(7):1903-1911. PMC2670969, F4
Pathway figure: PBT-1 induced genes in different pathways according to the KEGG and BIOCARTA pathway databases
